inosine ribohydrolase
KEGG reaction R01770

Equation
Inosine + H2O <=> Hypoxanthine + D-Ribose

Compounds
H2O (C00001, H2O)
D-Ribose (C00121, C5H10O5)
Hypoxanthine (C00262, C5H4N4O)
Inosine (C00294, C10H12N4O5)

Substrate-product pairs
Hypoxanthine / Inosine (RC00063)
D-Ribose / Inosine (RC00318)

Pathways
Purine metabolism (map00230)
Metabolic pathways (map01100)
Nucleotide metabolism (map01232)

Enzymes
purine nucleosidase (EC 3.2.2.1)
inosine nucleosidase (EC 3.2.2.2)

Orthologs
purine nucleosidase (K01239)
inosine/uridine nucleosidase (inuH, K25589)

Cross-references
RHEA: 16660
